# hsa-miR-485-3p

Organism: Homo sapiens
Source: DIANA-TarBase

Experimentally supported targets (23):
AZIN1, CLCN5, COPB2, DMRTA1, DNAJC10, DTX3L, FOXJ2, H2AC6, H2BC21, LATS1, LMBR1, MOB1B, N4BP2, NSD2, P3H4, PJA2, PRKCE, SLC7A2, SMG1, TIPARP, TMEM97, TRA2A, UTRN
